Organism: Saccharomyces cerevisiae S288C
Source: Gene Ontology annotations (SGD)

Repressed targets (1):
- CCR4 (S000000019), CCR4-NOT core exoribonuclease subunit CCR4: target of ribonuclease inhibitor activity, direct assay, PMID 11889048

Protein: PAB1
Regulator gene: S000000967, polyadenylate-binding protein
